Curated lipid reactions of one Homo sapiens enzyme (SwissLipids):

1. H2O + N-(15Z-tetracosenoyl)-sphing-4-enine-1-phosphocholine => H+ + choline phosphate + N-(15Z-tetracosenoyl)-sphing-4-enine (RHEA:45321)
2. H2O + N-(tetracosanoyl)-sphing-4-enine-1-phosphocholine => H+ + N-(tetracosanoyl)-sphing-4-enine + choline phosphate (RHEA:45325)
3. H2O + Sphingomyelin => choline phosphate + N-acyl-sphingoid base + H+ (RHEA:45301)
4. H2O + 1-hexadecanoyl-sn-glycero-3-phosphocholine => 1-hexadecanoyl-sn-glycerol + H+ + choline phosphate (RHEA:41120)
5. 1-O-octadecyl-sn-glycero-3-phosphocholine + H2O => choline phosphate + H+ + 1-O-octadecyl-sn-glycerol (RHEA:39924)
6. H2O + sphingosylphosphocholine => choline phosphate + H+ + Sphingoid bases (RHEA:45297)
7. H2O + Sphingomyelin (d18:1(4E)) => Ceramide (d18:1(4E)) + H+ + choline phosphate (RHEA:19254)

Name of this entry: SMPD3 (Sphingomyelin phosphodiesterase 3, Q9NY59), Homo sapiens.